Left side:
- prostaglandin A2 [prostaglandin A2(1−)]: CHEBI:133370; formula C20H29O4, charge -1; SMILES CCCCC[C@H](O)/C=C/[C@H]1C=CC(=O)[C@@H]1C/C=C\CCCC(=O)[O-]
- glutathione [glutathionate(1−)]: CHEBI:57925; formula C10H16N3O6S, charge -1; SMILES [NH3+][C@@H](CCC(=O)N[C@@H](CS)C(=O)NCC(=O)[O-])C(=O)[O-]
Right side:
- prostaglandin A2-S-(R)-glutathione [(R)-PGA2-S-glutathione conjugate(2−)]: CHEBI:133768; formula C30H45N3O10S, charge -2; SMILES CCCCC[C@H](O)/C=C/[C@H]1[C@H](SC[C@H](NC(=O)CC[C@H]([NH3+])C(=O)[O-])C(=O)NCC(=O)[O-])CC(=O)[C@@H]1C/C=C\CCCC(=O)[O-]
Reaction SMILES (left to right): CCCCC[C@H](O)/C=C/[C@H]1C=CC(=O)[C@@H]1C/C=C\CCCC(=O)[O-].[NH3+][C@@H](CCC(=O)N[C@@H](CS)C(=O)NCC(=O)[O-])C(=O)[O-]>>CCCCC[C@H](O)/C=C/[C@H]1[C@H](SC[C@H](NC(=O)CC[C@H]([NH3+])C(=O)[O-])C(=O)NCC(=O)[O-])CC(=O)[C@@H]1C/C=C\CCCC(=O)[O-]
Status: approved, chemically balanced.

Enzymes curated in Swiss-Prot (15 proteins, 10 organisms):
- Homo sapiens (Human): GSTA1, Glutathione S-transferase A1 (P08263; physiological direction left-to-right; experimental; PMID:9084911); GSTM1, Glutathione S-transferase Mu 1 (P09488; physiological direction left-to-right; experimental; PMID:9084911)
- Antechinus stuartii (Brown marsupial mouse): Glutathione S-transferase (P80894; physiological direction left-to-right; by similarity)
- Bos taurus (Bovine): GSTA1, Glutathione S-transferase A1 (Q28035; physiological direction left-to-right; by similarity); GSTM1, Glutathione S-transferase Mu 1 (Q9N0V4; physiological direction left-to-right; by similarity)
- Cavia porcellus (Guinea pig): GSTM1, Glutathione S-transferase B (P16413; physiological direction left-to-right; by similarity); Glutathione S-transferase A (P81706; physiological direction left-to-right; by similarity)
- Gallus gallus (Chicken): Glutathione S-transferase (Q08392; physiological direction left-to-right; by similarity)
- Macaca fascicularis (Crab-eating macaque) (Cynomolgus monkey): GSTM1, Glutathione S-transferase Mu 1 (Q9TSM5; physiological direction left-to-right; by similarity)
- Mus musculus (Mouse): Gstm1, Glutathione S-transferase Mu 1 (P10649; physiological direction left-to-right; by similarity); Gsta1, Glutathione S-transferase A1 (P13745; physiological direction left-to-right; by similarity)
- Oryctolagus cuniculus (Rabbit): Glutathione S-transferase alpha I (Q08863; physiological direction left-to-right; by similarity)
- Rattus norvegicus (Rat): Gsta1, Glutathione S-transferase alpha-1 (P00502; physiological direction left-to-right; by similarity); Gstm1, Glutathione S-transferase Mu 1 (P04905; physiological direction left-to-right; by similarity)
- Sus scrofa (Pig): Glutathione S-transferase alpha M14 (P51781; physiological direction left-to-right; by similarity)

Literature: PMID:9084911

These participants make up RHEA:50796: prostaglandin A2 + glutathione = prostaglandin A2-S-(R)-glutathione
